MNXR171422: reaction in the MetaNetX namespace

Reaction: diphosphate (MNXM11) + sesquisabinene A (MNXM81932) = (2E,6E)-farnesyl diphosphate (MNXM1363833)
Mass and charge balanced.
Compounds:
- diphosphate (MNXM11; chebi:33019), HO7P2, charge -3, SMILES [H]OP(=O)([O-])OP(=O)([O-])[O-]
- sesquisabinene A (MNXM81932; chebi:143551), C15H24, charge 0, SMILES C=C1CC[C@]2([C@H](C)CCC=C(C)C)C[C@H]12
- (2E,6E)-farnesyl diphosphate (MNXM1363833; chebi:175763), C15H25O7P2, charge -3, SMILES CC(C)=CCC/C(C)=C/CC/C(C)=C/COP(=O)([O-])OP(=O)([O-])[O-]

The same reaction in each source database:
- Rhea 60020: (2E,6E)-farnesyl diphosphate = sesquisabinene A + diphosphate
